EC 3.4.21.98: hepacivirin (BRENDA) (part 9 of 17)
Reaction: Hydrolysis of four peptide bonds in the viral precursor polyprotein, commonly with Asp or Glu in the P6 position, Cys or Thr in P1 and Ser or Ala in P1'
Ki in Hepacivirus C: 0.00562 mM for 1-aminocyclopropane-1-carboxylic acid ketotetrazole (at pH 8.0) [Poliakov 2007]; 0.0000004 mM for N-[17-[2-(4-isopropylthiazole-2-yl)-7-methoxy-8-methylquinolin-4-yloxy]-13-methyl-2,14-dioxo-3,13-diazatricyclo [13.3.0.0(4,6)]octadec-7-ene-4-carbonyl](cyclopropyl)sulfonamide [Lin 2009]; 0.000014 mM for (1S,5R)-N-(4-amino-1-cyclobutyl-3,4-dioxobutan-2-yl)-3-((S)-2-(3-tert-butylureido)-3,3-dimethylbutanoyl)-6,6-dimethyl-3-azabicyclo[3.1.0]hexane-2-carboxamide [Bogen 2008]; 0.00005 mM for (1S,5R)-N-(4-amino-1-(2,2-difluorocyclopropyl)-3,4-dioxobutan-2-yl)-3-((S)-2-(3-tert-butylureido)-3,3-dimethylbutanoyl)-6,6-dimethyl-3-azabicyclo[3.1.0]hexane-2-carboxamide [Bogen 2008]; 0.000065 mM for (1S,5R)-N-(1-amino-6,6,6-trifluoro-1,2-dioxohexan-3-yl)-3-((S)-2-(3-tert-butylureido)-3,3-dimethylbutanoyl)-6,6-dimethyl-3-azabicyclo[3.1.0]hexane-2-carboxamide [Bogen 2008]; 0.000098 mM for (1S,5R)-N-(4-amino-1-(3,3-difluorocyclobutyl)-3,4-dioxobutan-2-yl)-3-((S)-2-(3-tert-butylureido)-3,3-dimethylbutanoyl)-6,6-dimethyl-3-azabicyclo[3.1.0]hexane-2-carboxamide [Bogen 2008]; 0.00012 mM for (1S,5R)-N-(5-amino-1,1,1-trifluoro-4,5-dioxopentan-3-yl)-3-((S)-2-(3-tert-butylureido)-3,3-dimethylbutanoyl)-6,6-dimethyl-3-azabicyclo[3.1.0]hexane-2-carboxamide [Bogen 2008]; 0.00016 mM for (1S,5R)-N-(4-amino-1-((1s,3S)-3-hydroxycyclobutyl)-3,4-dioxobutan-2-yl)-3-((S)-2-(3-tert-butylureido)-3,3-dimethylbutanoyl)-6,6-dimethyl-3-azabicyclo[3.1.0]hexane-2-carboxamide [Bogen 2008]; 0.00021 mM for (1S,5R)-N-(4-amino-1-(1-fluorocyclobutyl)-3,4-dioxobutan-2-yl)-3-((S)-2-(3-tert-butylureido)-3,3-dimethylbutanoyl)-6,6-dimethyl-3-azabicyclo[3.1.0]hexane-2-carboxamide [Bogen 2008]; 0.00023 mM for (1S,5R)-N-(1-amino-5,5-difluoro-1,2-dioxohexan-3-yl)-3-((S)-2-(3-tert-butylureido)-3,3-dimethylbutanoyl)-6,6-dimethyl-3-azabicyclo[3.1.0]hexane-2-carboxamide [Bogen 2008]; 0.00036 mM for (1S,5R)-N-(1-amino-5,5-difluoro-1,2-dioxoheptan-3-yl)-3-((S)-2-(3-tert-butylureido)-3,3-dimethylbutanoyl)-6,6-dimethyl-3-azabicyclo[3.1.0]hexane-2-carboxamide [Bogen 2008]; 0.0013 mM for (1S,5R)-N-(1-amino-7,7,7-trifluoro-1,2-dioxoheptan-3-yl)-3-((S)-2-(3-tert-butylureido)-3,3-dimethylbutanoyl)-6,6-dimethyl-3-azabicyclo[3.1.0]hexane-2-carboxamide [Bogen 2008]; 0.163 mM for (1S,5R)-N-(4-amino-1-(1-hydroxycyclobutyl)-3,4-dioxobutan-2-yl)-3-((S)-2-(3-tert-butylureido)-3,3-dimethylbutanoyl)-6,6-dimethyl-3-azabicyclo[3.1.0]hexane-2-carboxamide [Bogen 2008]; 0.0000002 mM for N-[17-[8-chloro-2-(4-isopropylthiazol-2-yl)-7-methoxy-quinolin-4-yloxy]-2,14-dioxo-3,15-diazatricyclo [13.3.0.0]octadec-7-ene-4-carbonyl]-(1-methylcyclo propyl)-(1-methylcyclopropyl)sulfonamide [Raboisson 2008]
Ki in Hepacivirus C: 0.000035 mM for (1S,5R)-N-(4-amino-1-cyclobutyl-3,4-dioxobutan-2-yl)-3-((S)-2-(3-tert-butylureido)-3,3-dimethylbutanoyl)-6,6-dimethyl-3-azabicyclo[3.1.0]hexane-2-carboxamide [Avolio 2009]; 0.000057 mM for (5R,7S,10S)-10-tert-butyl-N-[(1S)-1-[(cyclopropylamino)(oxo)acetyl]butyl]-3,9,12-trioxo-6,7,9,10,11,12,14,15,16,17,18,19-dodecahydro-1H,5H-2,23:5,8-dimethano-4,13,2,8,11-benzodioxatriazacyclohenicosine-7(3H)-carboxamide [Avolio 2009]; 0.000066 mM for (5R,7S,10S)-10-tert-butyl-N-[(1S)-1-[[(1-methylpropyl)amino](oxo)acetyl]butyl]-3,9,12-trioxo-6,7,9,10,11,12,14,15,16,17,18,19-dodecahydro-1H,5H-2,23:5,8-dimethano-4,13,2,8,11-benzodioxatriazacyclohenicosine-7(3H)-carboxamide [Avolio 2009]; 0.000071 mM for (5R,7S,10S)-10-tert-butyl-3,9,12-trioxo-N-[(1S)-1-[oxo(prop-2-en-1-ylamino)acetyl]butyl]-6,7,9,10,11,12,14,15,16,17,18,19-dodecahydro-1H,5H-2,23:5,8-dimethano-4,13,2,8,11-benzodioxatriazacyclohenicosine-7(3H)-carboxamide [Avolio 2009]; 0.000078 mM for (5R,7S,10S)-10-tert-butyl-N-[(1S)-1-[(cyclopentylamino)(oxo)acetyl]butyl]-3,9,12-trioxo-6,7,9,10,11,12,14,15,16,17,18,19-dodecahydro-1H,5H-2,23:5,8-dimethano-4,13,2,8,11-benzodioxatriazacyclohenicosine-7(3H)-carboxamide [Avolio 2009]; 0.000085 mM for (5R,7S,10S)-10-tert-butyl-N-[(1S)-1-[(cyclopropylamino)(oxo)acetyl]butyl]-3,9,12-trioxo-1,6,7,9,10,11,12,14,15,16,17,18-dodecahydro-5H-2,22:5,8-dimethano-4,13,2,8,11-benzodioxatriazacycloicosine-7(3H)-carboxamide [Avolio 2009]; 0.000095 mM for (5R,7S,10S)-10-cyclopentyl-N-[(1S)-1-[(cyclopropylamino)(oxo)acetyl]butyl]-3,9,12-trioxo-6,7,9,10,11,12,14,15,16,17,18,19-dodecahydro-1H,5H-2,23:5,8-dimethano-4,13,2,8,11-benzodioxatriazacyclohenicosine-7(3H)-carboxamide [Avolio 2009]; 0.00011 mM for (1S,3aR,6aS)-2-((S)-2-((S)-2-cyclohexyl-2-(pyrazine-2-carboxamido)acetamido)-3,3-dimethylbutanoyl)-N-((S)-1-(cyclopropylamino)-1,2-dioxohexan-3-yl)octahydrocyclopenta[c]pyrrole-1-carboxamide [Avolio 2009]; 0.00014 mM for (5R,7S,10S)-10-tert-butyl-N-[(1S)-1-[(cyclobutylamino)(oxo)acetyl]butyl]-3,9,12-trioxo-6,7,9,10,11,12,14,15,16,17,18,19-dodecahydro-1H,5H-2,23:5,8-dimethano-4,13,2,8,11-benzodioxatriazacyclohenicosine-7(3H)-carboxamide [Avolio 2009]; 0.00014 mM for (5R,7S,10S)-10-tert-butyl-3,9,12-trioxo-N-[(1S)-1-[oxo[(1-phenylethyl)amino]acetyl]butyl]-6,7,9,10,11,12,14,15,16,17,18,19-dodecahydro-1H,5H-2,23:5,8-dimethano-4,13,2,8,11-benzodioxatriazacyclohenicosine-7(3H)-carboxamide [Avolio 2009]; 0.000176 mM for (5R,7S,10S)-10-tert-butyl-3,9,12-trioxo-N-[(1S)-1-[oxo[(pyridin-2-ylmethyl)amino]acetyl]butyl]-6,7,9,10,11,12,14,15,16,17,18,19-dodecahydro-1H,5H-2,23:5,8-dimethano-4,13,2,8,11-benzodioxatriazacyclohenicosine-7(3H)-carboxamide [Avolio 2009]
Ki in Hepacivirus C: 0.000242 mM for (5R,7S,10S)-N-[(1S)-1-[(benzylamino)(oxo)acetyl]butyl]-10-tert-butyl-3,9,12-trioxo-6,7,9,10,11,12,14,15,16,17,18,19-dodecahydro-1H,5H-2,23:5,8-dimethano-4,13,2,8,11-benzodioxatriazacyclohenicosine-7(3H)-carboxamide [Avolio 2009]; 0.000014 mM for (1R,5S)-N-[3-amino-1-(cyclobutylmethyl)-2,3-dioxopropyl]-3-[2(S)-[[[(1,1-dimethylethyl)amino]carbonyl]amino]-3,3-dimethyl-1-oxobutyl]-6,6-dimethyl-3-azabicyclo[3.1.0]hexan-2(S)-carboxamide [Mederacke 2009]; 0.00000006 mM for MK-7009 (NS3/4A genotype 1b) [Liverton 2010]; 0.00000007 mM for MK-7009 (NS3/4A genotype 1a) [Liverton 2010]; 0.000001 mM for MK-7009 (NS3/4A genotype 2a) [Liverton 2010]; 0.0000014 mM for MK-7009 (NS3/4A genotype 2b) [Liverton 2010]; 0.000003 mM for BILN-2061 (NS3/4A genotype 1b) [Liverton 2010]; 0.0000081 mM for BILN-2061 (NS3/4A genotype 1a) [Liverton 2010]; 0.000021 mM for SCH-503034 (NS3/4A genotype 1a) [Liverton 2010]; 0.000021 mM for SCH-503034 (NS3/4A genotype 2b) [Liverton 2010]; 0.000025 mM for SCH-503034 (NS3/4A genotype 2a) [Liverton 2010]; 0.000028 mM for SCH-503034 (NS3/4A genotype 1b) [Liverton 2010]; 0.000042 mM for VX-950 (NS3/4A genotype 2b) [Liverton 2010]; 0.000054 mM for VX-950 (NS3/4A genotype 2a) [Liverton 2010]; 0.00007 mM for BILN-2061 (NS3/4A genotype 2a) [Liverton 2010]; 0.000093 mM for VX-950 (NS3/4A genotype 1b) [Liverton 2010]; 0.00013 mM for VX-950 (NS3/4A genotype 1a) [Liverton 2010]; 0.00061 mM for BILN-2061 (NS3/4A genotype 2b) [Liverton 2010]; 0.000001 mM for BILN 2061 (enzyme from hepatitis C virus genotype 4a, in 1 M MES (pH 5.8), at 23°C) [Massariol 2010]; 0.0000014 mM for BILN 2061 (enzyme from hepatitis C virus genotype 1b, in 1 M MES (pH 5.8), at 23°C) [Massariol 2010]; 0.000003 mM for BILN 2061 (enzyme from hepatitis C virus genotype 5a, in 1 M MES (pH 5.8), at 23°C) [Massariol 2010]; 0.0000037 mM for BILN 2061 (enzyme from hepatitis C virus genotype 6a, in 1 M MES (pH 5.8), at 23°C) [Massariol 2010]; 0.000015 mM for BILN 2061 (enzyme from hepatitis C virus genotype 2a, in 1 M MES (pH 5.8), at 23°C) [Massariol 2010]; 0.00000062 mM for (2R,6S,12Z,13aS,14aR,16aS)-6-[[(cyclopentyloxy)carbonyl]amino]-2-([7-methoxy-2-[2-(propan-2-ylamino)-1,3-thiazol-4-yl]quinolin-4-yl]oxy)-5,16-dioxo-1,2,3,6,7,8,9,10,11,13a,14,15,16,16a-tetradecahydrocyclopropa[e]pyrrolo[1,2-a][1,4]diazacyclopentadecine (wild type enzyme, at 23°C) [Thibeault 2009]; 0.0000014 mM for (2S,4S)-1-((S)-2-((R)-2-cyclohexyl-2-(prop-1-en-2-ylamino)acetamido)-3,3-dimethylbutanoyl)-N-((1S,2R)-1-(cyclopropylsulfonylcarbamoyl)-2-vinylcyclopropyl)-4-phenylpyrrolidine-2-carboxamide (wild type enzyme, at 23°C) [Thibeault 2009]
Ki in Hepacivirus C: 0.0000016 mM for (2R,6S,12Z,13aS,14aR,16aS)-6-[[(cyclopentyloxy)carbonyl]amino]-2-([7-methoxy-2-[2-(propan-2-ylamino)-1,3-thiazol-4-yl]quinolin-4-yl]oxy)-5,16-dioxo-1,2,3,6,7,8,9,10,11,13a,14,15,16,16a-tetradecahydrocyclopropa[e]pyrrolo[1,2-a][1,4]diazacyclopentadecine (mutant enzyme M485A/V524A/Q526A, at 23°C) [Thibeault 2009]; 0.0000028 mM for (2S,4S)-1-((S)-2-((R)-2-cyclohexyl-2-(prop-1-en-2-ylamino)acetamido)-3,3-dimethylbutanoyl)-N-((1S,2R)-1-(cyclopropylsulfonylcarbamoyl)-2-vinylcyclopropyl)-4-phenylpyrrolidine-2-carboxamide (mutant enzyme M485A/V524A/Q526A, at 23°C) [Thibeault 2009]; 0.0000095 mM for N-(tert-butoxycarbonyl)-3-methyl-L-valyl-(4R)-N-[(1R,2S)-1-carboxy-2-ethenylcyclopropyl]-4-[(7-methoxy-2-phenylquinolin-4-yl)oxy]-L-prolinamide (wild type enzyme, at 23°C) [Thibeault 2009]; 0.000015 mM for N-(tert-butoxycarbonyl)-3-methyl-L-valyl-(4R)-N-[(1R,2S)-1-carboxy-2-ethenylcyclopropyl]-4-[(7-methoxy-2-phenylquinolin-4-yl)oxy]-L-prolinamide (mutant enzyme M485A/V524A/Q526A, at 23°C) [Thibeault 2009]; 0.000022 mM for (2S,6S,12Z,13aS,14aR,16aS)-6-[[(cyclopentyloxy)carbonyl]amino]-2-[4-(4-methoxyphenyl)-1H-1,2,3-triazol-1-yl]-5,16-dioxo-1,2,3,6,7,8,9,10,11,13a,14,15,16,16a-tetradecahydrocyclopropa[e]pyrrolo[1,2-a][1,4]diazacyclopentadecine-14a(5H)-carboxylic acid (wild type enzyme, at 23°C) [Thibeault 2009]; 0.000041 mM for N-(tert-butoxycarbonyl)-3-methyl-L-valyl-(4R)-N-[(1R,2S)-1-carboxy-2-ethenylcyclopropyl]-4-([2-[2-(dimethylamino)-1,3-thiazol-4-yl]pyridin-4-yl]oxy)-L-prolinamide (wild type enzyme, at 23°C) [Thibeault 2009]; 0.000055 mM for (2S,6S,12Z,13aS,14aR,16aS)-6-[[(cyclopentyloxy)carbonyl]amino]-2-[4-(4-methoxyphenyl)-1H-1,2,3-triazol-1-yl]-5,16-dioxo-1,2,3,6,7,8,9,10,11,13a,14,15,16,16a-tetradecahydrocyclopropa[e]pyrrolo[1,2-a][1,4]diazacyclopentadecine-14a(5H)-carboxylic acid (mutant enzyme M485A/V524A/Q526A, at 23°C) [Thibeault 2009]; 0.000071 mM for N-acetyl-L-aspartyl-L-glutamyl-L-isoleucyl-L-valyl-(3R)-3-(benzyloxy)-L-prolyl-N-[(1S)-1-phenylethyl]-L-norleucinamide (wild type enzyme, at 23°C) [Thibeault 2009]; 0.000078 mM for N-(tert-butoxycarbonyl)-3-methyl-L-valyl-(4R)-N-[(1R,2S)-1-carboxy-2-ethenylcyclopropyl]-4-([2-[2-(dimethylamino)-1,3-thiazol-4-yl]pyridin-4-yl]oxy)-L-prolinamide (mutant enzyme M485A/V524A/Q526A, at 23°C) [Thibeault 2009]; 0.00011 mM for N-acetyl-L-aspartyl-L-glutamyl-L-isoleucyl-L-valyl-(3R)-3-(benzyloxy)-L-prolyl-N-[(1S)-1-phenylethyl]-L-norleucinamide (mutant enzyme M485A/V524A/Q526A, at 23°C) [Thibeault 2009]
Ki in Hepacivirus C: 0.00025 mM for N-[(cyclopentyloxy)carbonyl]-3-methyl-L-valyl-(4R)-N-[(1R,2R)-1-[(cyclopropylsulfonyl)carbamoyl]-2-(methylideneamino)cyclopropyl]-4-hydroxy-L-prolinamide (wild type enzyme, at 23°C) [Thibeault 2009]; 0.00041 mM for N-[(cyclopentyloxy)carbonyl]-3-methyl-L-valyl-(4R)-N-[(1R,2R)-1-[(cyclopropylsulfonyl)carbamoyl]-2-(methylideneamino)cyclopropyl]-4-hydroxy-L-prolinamide (mutant enzyme M485A/V524A/Q526A, at 23°C) [Thibeault 2009]; 0.002 mM for N-[(cyclopentyloxy)carbonyl]-3-methyl-L-valyl-(4S)-N-[(1R,2S)-1-carboxy-2-ethenylcyclopropyl]-4-phenyl-L-prolinamide (wild type enzyme, at 23°C) [Thibeault 2009]; 0.0036 mM for N-[(cyclopentyloxy)carbonyl]-3-methyl-L-valyl-(4S)-N-[(1R,2S)-1-carboxy-2-ethenylcyclopropyl]-4-phenyl-L-prolinamide (mutant enzyme M485A/V524A/Q526A, at 23°C) [Thibeault 2009]; 0.00000002 mM for (1R,12E,20S,23S)-20-cyclohexyl-N-((1R,2S)-1-[[(cyclopropylsulfonyl)amino]carbonyl]-2-vinylcyclopropyl)-3,18,21-trioxo-2,17-dioxa-4,19,22-triazatetracyclo[20.2.1.14,7.06,11]hexacosa-6,8,10,12-tetraene-23-carboxamide (in 50 mM HEPES, pH 7.5, 150 mM NaCl, 15% (v/v) glycerol, 0.15% (w/v) Triton X-100, 10 mM dithiothreitol, and 0.1% (w/v) PEG 8000) [McCauley 2010]; 0.00000002 mM for (1R,12E,22S,25S)-22-tert-butyl-N-((1R,2S)-1-[[(cyclopropylsulfonyl)amino]carbonyl]-2-vinylcyclopropyl)-3,20,23-trioxo-2,19-dioxa-4,21,24-triazatetracyclo[22.2.1.14,7.06,11]octacosa-6,8,10,12-tetraene-25-carboxamide (Ki below 0.00000002 mM, in 50 mM HEPES, pH 7.5, 150 mM NaCl, 15% (v/v) glycerol, 0.15% (w/v) Triton X-100, 10 mM dithiothreitol, and 0.1% (w/v) PEG 8000) [McCauley 2010]; 0.00000003 mM for (1R,12E,21S,24S)-21-tert-butyl-N-((1R,2S)-1-[[(cyclopropylsulfonyl)amino]carbonyl]-2-vinylcyclopropyl)-3,19,22-trioxo-2,18-dioxa-4,20,23-triazatetracyclo[21.2.1.14,7.06,11]heptacosa-6,8,10,12-tetraene-24-carboxamide (in 50 mM HEPES, pH 7.5, 150 mM NaCl, 15% (v/v) glycerol, 0.15% (w/v) Triton X-100, 10 mM dithiothreitol, and 0.1% (w/v) PEG 8000) [McCauley 2010]; 0.00000004 mM for (1R,12E,20S,23S)-N-((1R,2S)-1-[[(cyclopropylsulfonyl)amino]-carbonyl]-2-vinylcyclopropyl)-20-isopropyl-3,18,21-trioxo-2,17-dioxa-4,19,22-triazatetracyclo[20.2.1.14,7.06,11]hexacosa-6,8,10,12-tetraene-23-carboxamide (in 50 mM HEPES, pH 7.5, 150 mM NaCl, 15% (v/v) glycerol, 0.15% (w/v) Triton X-100, 10 mM dithiothreitol, and 0.1% (w/v) PEG 8000) [McCauley 2010]; 0.00000004 mM for (1R,12E,20S,23S)-20-cyclopentyl-N-((1R,2S)-1-[[(cyclopropylsulfonyl)amino]carbonyl]-2-vinylcyclopropyl)-3,18,21-trioxo-2,17-dioxa-4,19,22-triazatetracyclo[20.2.1.14,7.06,11]hexacosa-6,8,10,12-tetraene-23-carboxamide (in 50 mM HEPES, pH 7.5, 150 mM NaCl, 15% (v/v) glycerol, 0.15% (w/v) Triton X-100, 10 mM dithiothreitol, and 0.1% (w/v) PEG 8000) [McCauley 2010]
Ki in Hepacivirus C: 0.00000004 mM for (1R,12E,20S,23S)-20-tert-butyl-N-((1R,2R)-1-[[(cyclopropylsulfonyl)amino]carbonyl]-2-ethylcyclopropyl)-3,18,21-trioxo-2,17-dioxa-4,19,22-triazatetracyclo[20.2.1.14,7.06,11]hexacosa-6,8,10,12-tetraene-23-carboxamide (in 50 mM HEPES, pH 7.5, 150 mM NaCl, 15% (v/v) glycerol, 0.15% (w/v) Triton X-100, 10 mM dithiothreitol, and 0.1% (w/v) PEG 8000) [McCauley 2010]; 0.00000005 mM for vaniprevir (in 50 mM HEPES, pH 7.5, 150 mM NaCl, 15% (v/v) glycerol, 0.15% (w/v) Triton X-100, 10 mM dithiothreitol, and 0.1% (w/v) PEG 8000) [McCauley 2010]; 0.00000005 mM for (1R,12E,20S,23S)-20-tert-butyl-N-((1R,2S)-1-[[(cyclopropylsulfonyl)amino]carbonyl]-2-vinylcyclopropyl)-3,18,21-trioxo-2,17-dioxa-4,19,22-triazatetracyclo[20.2.1.14,7.06,11]hexacosa-6,8,10,12-tetraene-23-carboxamide (in 50 mM HEPES, pH 7.5, 150 mM NaCl, 15% (v/v) glycerol, 0.15% (w/v) Triton X-100, 10 mM dithiothreitol, and 0.1% (w/v) PEG 8000) [McCauley 2010]; 0.00000005 mM for (1R,12E,20S,23S)-20-butyl-N-((1R,2S)-1-[[(cyclopropylsulfonyl)amino]carbonyl]-2-vinylcyclopropyl)-3,18,21-trioxo-2,17-dioxa-4,19,22-triazatetracyclo[20.2.1.14,7.06,11]hexacosa-6,8,10,12-tetraene-23-carboxamide (in 50 mM HEPES, pH 7.5, 150 mM NaCl, 15% (v/v) glycerol, 0.15% (w/v) Triton X-100, 10 mM dithiothreitol, and 0.1% (w/v) PEG 8000) [McCauley 2010]; 0.00000005 mM for (1R,20S,23S)-20-tert-butyl-N-((1R,2S)-1-[[(cyclopropylsulfonyl)amino]carbonyl]-2-vinylcyclopropyl)-3,18,21-trioxo-2,17-dioxa-4,19,22-triazatetracyclo[20.2.1.14,7.06,11]hexacosa-6,8,10-triene-23-carboxamide (in 50 mM HEPES, pH 7.5, 150 mM NaCl, 15% (v/v) glycerol, 0.15% (w/v) Triton X-100, 10 mM dithiothreitol, and 0.1% (w/v) PEG 8000) [McCauley 2010]; 0.00000006 mM for (1R,12E,20S,23S)-N-((1R,2S)-1-[[(cyclopropylsulfonyl)amino]-carbonyl]-2-vinylcyclopropyl)-20-(1-methylcyclohexyl)-3,18,21-trioxo-2,17-dioxa-4,19,22-triazatetracyclo[20.2.1.14,7.06,11]hexacosa-6,8,10,12-tetraene-23-carboxamide (in 50 mM HEPES, pH 7.5, 150 mM NaCl, 15% (v/v) glycerol, 0.15% (w/v) Triton X-100, 10 mM dithiothreitol, and 0.1% (w/v) PEG 8000) [McCauley 2010]; 0.00000008 mM for (1R,21S,24S)-N-((1R,2R)-1-[[(cyclopropylsulfonyl)amino]-carbonyl]-2-ethylcyclopropyl)-16,16-dimethyl-21-(1-methylcyclohexyl)-3,19,22-trioxo-2,18-dioxa-4,20,23-triazatetracyclo[21.2.1.14,7.06,11]heptacosa-6,8,10-triene-24-carboxamide (in 50 mM HEPES, pH 7.5, 150 mM NaCl, 15% (v/v) glycerol, 0.15% (w/v) Triton X-100, 10 mM dithiothreitol, and 0.1% (w/v) PEG 8000) [McCauley 2010]; 0.00000009 mM for (1'R,21'S,24'S)-21'-tert-butyl-N-((1R,2R)-1-[[(cyclopropylsulfonyl)amino]carbonyl]-2-ethylcyclopropyl)-3',19',22'-trioxo-2',18'-dioxa-4',20',23'-triazaspiro[cyclobutane-1,16'-tetracyclo-[21.2.1.14,7.06,11]heptacosane]-6',8',10'-triene-24'-carboxamide (in 50 mM HEPES, pH 7.5, 150 mM NaCl, 15% (v/v) glycerol, 0.15% (w/v) Triton X-100, 10 mM dithiothreitol, and 0.1% (w/v) PEG 8000) [McCauley 2010]
Ki in Hepacivirus C: 0.00000009 mM for (1'R,21'S,24'S)-21'-tert-butyl-N-((1R,2R)-1-[[(cyclopropylsulfonyl)amino]carbonyl]-2-ethylcyclopropyl)-3',19',22'-trioxo-2',18'-dioxa-4',20',23'-triazaspiro[cyclopentane-1,16'-tetracyclo-[21.2.1.14,7.06,11]heptacosane]-6',8',10'-triene-24'-carboxamide (in 50 mM HEPES, pH 7.5, 150 mM NaCl, 15% (v/v) glycerol, 0.15% (w/v) Triton X-100, 10 mM dithiothreitol, and 0.1% (w/v) PEG 8000) [McCauley 2010]; 0.00000009 mM for (1R,21S,24S)-21-cyclohexyl-N-((1R,2R)-1-[[(cyclopropylsulfonyl)amino]carbonyl]-2-ethylcyclopropyl)-16,16-dimethyl-3,19,22-trioxo-2,18-dioxa-4,20,23-triazatetracyclo[21.2.1.14,7.06,11]-heptacosa-6,8,10-triene-24-carboxamide (in 50 mM HEPES, pH 7.5, 150 mM NaCl, 15% (v/v) glycerol, 0.15% (w/v) Triton X-100, 10 mM dithiothreitol, and 0.1% (w/v) PEG 8000) [McCauley 2010]; 0.0000001 mM for (1R,12E,19S,22S)-19-tert-butyl-N-((1R,2S)-1-[[(cyclopropylsulfonyl)amino]carbonyl]-2-vinylcyclopropyl)-3,17,20-trioxo-2,16-dioxa-4,18,21-triazatetracyclo[19.2.1.14,7.06,11]pentacosa-6,8,10,12-tetraene-22-carboxamide (in 50 mM HEPES, pH 7.5, 150 mM NaCl, 15% (v/v) glycerol, 0.15% (w/v) Triton X-100, 10 mM dithiothreitol, and 0.1% (w/v) PEG 8000) [McCauley 2010]; 0.0000001 mM for (1'R,21'S,24'S)-21'-tert-butyl-N-((1R,2R)-1-[[(cyclopropylsulfonyl)amino]carbonyl]-2-ethylcyclopropyl)-3',19',22'-trioxo-2',18'-dioxa-4',20',23'-triazaspiro[cyclopropane-1,16'-tetracyclo-[21.2.1.14,7.06,11]heptacosane]-6',8',10'-triene-24'-carboxamide (in 50 mM HEPES, pH 7.5, 150 mM NaCl, 15% (v/v) glycerol, 0.15% (w/v) Triton X-100, 10 mM dithiothreitol, and 0.1% (w/v) PEG 8000) [McCauley 2010]; 0.00000014 mM for (6R,8S,11S,18E)-11-tert-butyl-N-((1R,2S)-1-[[(cyclopropylsulfonyl)amino]carbonyl]-2-vinylcyclopropyl)-3-methyl-4,10,13-trioxo-5,14-dioxa-3,9,12-triazatricyclo[18.3.1.16,9]pentacosa-1(24),18,20,22-tetraene-8-carboxamide (in 50 mM HEPES, pH 7.5, 150 mM NaCl, 15% (v/v) glycerol, 0.15% (w/v) Triton X-100, 10 mM dithiothreitol, and 0.1% (w/v) PEG 8000) [McCauley 2010]; 0.00000015 mM for (4R,6S,9S,16E)-9-tert-butyl-N-((1R,2S)-1-[[(cyclopropylsulfonyl)amino]carbonyl]-2-vinylcyclopropyl)-2,8,11-trioxo-3,12-dioxa-1,7,10-triazatetracyclo[16.6.2.14,7.022,26]heptacosa-16,18(26),19,21-tetraene-6-carboxamide (in 50 mM HEPES, pH 7.5, 150 mM NaCl, 15% (v/v) glycerol, 0.15% (w/v) Triton X-100, 10 mM dithiothreitol, and 0.1% (w/v) PEG 8000) [McCauley 2010]; 0.00000018 mM for (1R,21S,24S)-21-tert-butyl-N-((1R,2R)-1-[[(cyclopropylsulfonyl)amino]carbonyl]-2-ethylcyclopropyl)-3,19,22-trioxo-2,18-dioxa-4,20,23-triazatetracyclo[21.2.1.14,7.06,11]heptacosa-6,8,10-triene-24-carboxamide (in 50 mM HEPES, pH 7.5, 150 mM NaCl, 15% (v/v) glycerol, 0.15% (w/v) Triton X-100, 10 mM dithiothreitol, and 0.1% (w/v) PEG 8000) [McCauley 2010]
Ki in Hepacivirus C: 0.0000003 mM for (1R,21S,24S)-21-(tert-butoxymethyl)-N-((1R,2R)-1-[[(cyclopropylsulfonyl)amino]carbonyl]-2-ethylcyclopropyl)-16,16-dimethyl-3,19,22-trioxo-2,18-dioxa-4,20,23-triazatetracyclo[21.2.1.14,7.06,11]-heptacosa-6,8,10-triene-24-carboxamide (in 50 mM HEPES, pH 7.5, 150 mM NaCl, 15% (v/v) glycerol, 0.15% (w/v) Triton X-100, 10 mM dithiothreitol, and 0.1% (w/v) PEG 8000) [McCauley 2010]; 0.00000045 mM for (1R,20S,23S)-20-tert-butyl-N-((1R,2R)-1-[[(cyclopropylsulfonyl)amino]carbonyl]-2-ethylcyclopropyl)-3,18,21-trioxo-2,17-dioxa-4,19,22-triazatetracyclo[20.2.1.14,7.06,11]hexacosa-6,8,10-triene-23-carboxamide (in 50 mM HEPES, pH 7.5, 150 mM NaCl, 15% (v/v) glycerol, 0.15% (w/v) Triton X-100, 10 mM dithiothreitol, and 0.1% (w/v) PEG 8000) [McCauley 2010]; 0.00000122 mM for (1'R,21'S,24'S)-21'-tert-butyl-N-((1R,2R)-1-[[(cyclopropylsulfonyl)amino]carbonyl]-2-ethylcyclopropyl)-3',19',22'-trioxo-2',18'-dioxa-4',20',23'-triazaspiro[cyclohexane-1,16'-tetracyclo-[21.2.1.14,7.06,11]heptacosane]-6',8',10'-triene-24'-carboxamide (in 50 mM HEPES, pH 7.5, 150 mM NaCl, 15% (v/v) glycerol, 0.15% (w/v) Triton X-100, 10 mM dithiothreitol, and 0.1% (w/v) PEG 8000) [McCauley 2010]; 0.0000016 mM for (1R,12E,20S,23S)-20-tert-butyl-N-((1R,2S)-1-[[(cyclopropylsulfonyl)amino]carbonyl]-2-vinylcyclopropyl)-4-methyl-3,18,21-trioxo-2,17-dioxa-4,19,22-triazatricyclo[20.2.1.06,11]pentacosa-6,8,10,12-tetraene-23-carboxamide (in 50 mM HEPES, pH 7.5, 150 mM NaCl, 15% (v/v) glycerol, 0.15% (w/v) Triton X-100, 10 mM dithiothreitol, and 0.1% (w/v) PEG 8000) [McCauley 2010]; 0.0000083 mM for (4R,6S,9S,16E)-9-tert-butyl-N-((1R,2S)-1-[[(cyclopropylsulfonyl)amino]carbonyl]-2-vinylcyclopropyl)-2,8,11-trioxo-3,12-dioxa-1,7,10-triazatetracyclo[20.3.1.14,7.018,23]heptacosa-16,18,20,22-tetraene-6-carboxamide (in 50 mM HEPES, pH 7.5, 150 mM NaCl, 15% (v/v) glycerol, 0.15% (w/v) Triton X-100, 10 mM dithiothreitol, and 0.1% (w/v) PEG 8000) [McCauley 2010]; 0.0000001 mM for (2R,3aR,10Z,11aS,12aR,14aR)-N-(cyclopropylsulfonyl)-2-[(7-methoxy-8-methyl-2-phenylquinazolin-4-yl)oxy]-5-methyl-4,14-dioxo-2,3,3a,4,5,6,7,8,9,11a,12,13,14,14a-tetradecahydrocyclopenta[c]cyclopropa[g][1,6]diazacyclotetradecine-12a(1H)-carboxamide (pH and temperature not specified in the publication) [Nilsson 2010]; 0.0000002 mM for (2R,3aR,10Z,11aS,12aR,14aR)-N-(cyclopropylsulfonyl)-2-[(7-methoxy-8-methyl-2-phenylquinazolin-4-yl)oxy]-5-methyl-4,14-dioxo-2,3,3a,4,5,6,7,8,9,11a,12,13,14,14a-tetradecahydrocyclopenta[c]cyclopropa[g][1,6]diazacyclotetradecine-12a(1H)-carboxamide (pH and temperature not specified in the publication) [Nilsson 2010]
Ki in Hepacivirus C: 0.0000002 mM for (2S,3aR,10Z,11aS,12aR,14aR)-N-(cyclopropylsulfonyl)-2-[[2-(4-fluorophenyl)-7-methoxyquinazolin-4-yl]oxy]-5-methyl-4,14-dioxo-2,3,3a,4,5,6,7,8,9,11a,12,13,14,14a-tetradecahydrocyclopenta[c]cyclopropa[g][1,6]diazacyclotetradecine-12a(1H)-carboxamide (pH and temperature not specified in the publication) [Nilsson 2010]; 0.0000002 mM for (2R,3aR,10Z,11aS,12aR,14aR)-N-(cyclopropylsulfonyl)-2-[[7-methoxy-8-methyl-2-(pyridin-4-yl)quinazolin-4-yl]oxy]-5-methyl-4,14-dioxo-2,3,3a,4,5,6,7,8,9,11a,12,13,14,14a-tetradecahydrocyclopenta[c]cyclopropa[g][1,6]diazacyclotetradecine-12a(1H)-carboxamide (pH and temperature not specified in the publication) [Nilsson 2010]; 0.0000002 mM for (2S,3aR,11Z,12aS,13aR,15aR)-N-(cyclopropylsulfonyl)-2-[[2-(4-fluorophenyl)-7-methoxy-8-methylquinazolin-4-yl]oxy]-4,15-dioxo-1,2,3,3a,4,5,6,7,8,9,10,12a,13,14,15,15a-hexadecahydro-13aH-cyclopenta[c]cyclopropa[g][1,6]diazacyclopentadecine-13a-carboxamide (pH and temperature not specified in the publication) [Nilsson 2010]; 0.0000003 mM for (2S,3aR,11Z,12aS,13aR,15aR)-N-(cyclopropylsulfonyl)-2-[(7-methoxy-8-methyl-2-phenylquinazolin-4-yl)oxy]-4,15-dioxo-1,2,3,3a,4,5,6,7,8,9,10,12a,13,14,15,15a-hexadecahydro-13aH-cyclopenta[c]cyclopropa[g][1,6]diazacyclopentadecine-13a-carboxamide (pH and temperature not specified in the publication) [Nilsson 2010]; 0.0000003 mM for (2R,3aR,10Z,11aS,12aR,14aR)-N-(cyclopropylsulfonyl)-2-[[2-(4-fluorophenyl)-7-methoxy-8-methylquinazolin-4-yl]oxy]-5-methyl-4,14-dioxo-2,3,3a,4,5,6,7,8,9,11a,12,13,14,14a-tetradecahydrocyclopenta[c]cyclopropa[g][1,6]diazacyclotetradecine-12a(1H)-carboxamide (pH and temperature not specified in the publication) [Nilsson 2010]; 0.0000004 mM for (2R,3aR,10Z,11aS,12aR,14aR)-N-(cyclopropylsulfonyl)-5-methyl-4,14-dioxo-2-[(2-phenylquinazolin-4-yl)oxy]-2,3,3a,4,5,6,7,8,9,11a,12,13,14,14a-tetradecahydrocyclopenta[c]cyclopropa[g][1,6]diazacyclotetradecine-12a(1H)-carboxamide (pH and temperature not specified in the publication) [Nilsson 2010]; 0.0000004 mM for (2R,3aR,10Z,11aS,12aR,14aR)-N-(cyclopropylsulfonyl)-2-[(7-methoxy-2-phenylquinazolin-4-yl)oxy]-5-methyl-4,14-dioxo-2,3,3a,4,5,6,7,8,9,11a,12,13,14,14a-tetradecahydrocyclopenta[c]cyclopropa[g][1,6]diazacyclotetradecine-12a(1H)-carboxamide (pH and temperature not specified in the publication) [Nilsson 2010]; 0.0000004 mM for (2S,3aR,10Z,11aS,12aR,14aR)-N-(cyclopropylsulfonyl)-2-[[2-(4-fluorophenyl)-7-methoxy-8-methylquinazolin-4-yl]oxy]-5-methyl-4,14-dioxo-2,3,3a,4,5,6,7,8,9,11a,12,13,14,14a-tetradecahydrocyclopenta[c]cyclopropa[g][1,6]diazacyclotetradecine-12a(1H)-carboxamide (pH and temperature not specified in the publication) [Nilsson 2010]
Ki in Hepacivirus C: 0.0000004 mM for (2S,3aR,10Z,11aS,12aR,14aR)-N-(cyclopropylsulfonyl)-2-[[2-(3-fluorophenyl)-7-methoxy-8-methylquinazolin-4-yl]oxy]-5-methyl-4,14-dioxo-2,3,3a,4,5,6,7,8,9,11a,12,13,14,14a-tetradecahydrocyclopenta[c]cyclopropa[g][1,6]diazacyclotetradecine-12a(1H)-carboxamide (pH and temperature not specified in the publication) [Nilsson 2010]; 0.0000006 mM for (2R,3aR,10Z,11aS,12aR,14aR)-N-(cyclopropylsulfonyl)-2-[[7-methoxy-2-(4-methoxyphenyl)-8-methylquinazolin-4-yl]oxy]-5-methyl-4,14-dioxo-2,3,3a,4,5,6,7,8,9,11a,12,13,14,14a-tetradecahydrocyclopenta[c]cyclopropa[g][1,6]diazacyclotetradecine-12a(1H)-carboxamide (pH and temperature not specified in the publication) [Nilsson 2010]; 0.0000008 mM for (2S,3aR,10Z,11aS,12aR,14aR)-N-(cyclopropylsulfonyl)-5-methyl-4,14-dioxo-2-([2-[4-(propan-2-yl)-1,3-thiazol-2-yl]quinazolin-4-yl]oxy)-2,3,3a,4,5,6,7,8,9,11a,12,13,14,14a-tetradecahydrocyclopenta[c]cyclopropa[g][1,6]diazacyclotetradecine-12a(1H)-carboxamide (pH and temperature not specified in the publication) [Nilsson 2010]; 0.0000009 mM for (2R,3aR,10Z,11aS,12aR,14aR)-N-(cyclopropylsulfonyl)-2-[[7-methoxy-8-methyl-2-(6-methylpyridin-2-yl)quinazolin-4-yl]oxy]-5-methyl-4,14-dioxo-2,3,3a,4,5,6,7,8,9,11a,12,13,14,14a-tetradecahydrocyclopenta[c]cyclopropa[g][1,6]diazacyclotetradecine-12a(1H)-carboxamide (pH and temperature not specified in the publication) [Nilsson 2010]; 0.0000012 mM for (2S,3aR,10Z,11aS,12aR,14aR)-N-(cyclopropylsulfonyl)-5-methyl-2-[[2-(4-methylpiperazin-1-yl)quinazolin-4-yl]oxy]-4,14-dioxo-2,3,3a,4,5,6,7,8,9,11a,12,13,14,14a-tetradecahydrocyclopenta[c]cyclopropa[g][1,6]diazacyclotetradecine-12a(1H)-carboxamide (pH and temperature not specified in the publication) [Nilsson 2010]; 0.0000012 mM for (2S,3aR,10Z,11aS,12aR,14aR)-N-(cyclopropylsulfonyl)-2-([7-methoxy-2-[4-(propan-2-yl)-1,3-thiazol-2-yl]quinazolin-4-yl]oxy)-5-methyl-4,14-dioxo-2,3,3a,4,5,6,7,8,9,11a,12,13,14,14a-tetradecahydrocyclopenta[c]cyclopropa[g][1,6]diazacyclotetradecine-12a(1H)-carboxamide (pH and temperature not specified in the publication) [Nilsson 2010]; 0.0000028 mM for (2R,3aR,10Z,11aS,12aR,14aR)-N-(cyclopropylsulfonyl)-2-[[7-methoxy-8-methyl-2-(pyridin-3-yl)quinazolin-4-yl]oxy]-5-methyl-4,14-dioxo-2,3,3a,4,5,6,7,8,9,11a,12,13,14,14a-tetradecahydrocyclopenta[c]cyclopropa[g][1,6]diazacyclotetradecine-12a(1H)-carboxamide (pH and temperature not specified in the publication) [Nilsson 2010]; 0.0000062 mM for (2R,3aR,10Z,11aS,12aR,14aR)-N-(cyclopropylsulfonyl)-5-methyl-2-[[2-(morpholin-4-yl)quinazolin-4-yl]oxy]-4,14-dioxo-2,3,3a,4,5,6,7,8,9,11a,12,13,14,14a-tetradecahydrocyclopenta[c]cyclopropa[g][1,6]diazacyclotetradecine-12a(1H)-carboxamide (pH and temperature not specified in the publication) [Nilsson 2010]
Ki in Hepacivirus C: 0.000002 mM for (1R,5S)-N-[1(S)-[2-(cyclopropylamino)-1,2-dioxoethyl]-butyl]-3-[(2S)-2-[[[[1-[1(R)-[(dimethylamino)sulfonyl]ethyl]-cyclohexyl]amino]carbonyl]amino]-3,3-dimethyl-1-oxobutyl]-6,6-dimethyll-3-azabicyclo[3.1.0]hexane-2(S)-carboxamide (pH and temperature not specified in the publication) [Bogen 2010]; 0.0000028 mM for (1R,5S)-N-[1(S)-[2-(cyclopropylamino)-1,2-dioxoethyl]-butyl]-3-[2(S)-[[[[1-[[[(2-fluoro-1,1-dimethylethyl)methylamino]sulfonyl]methyl]cyclohexyl]amino]carbonyl]amino]-3,3-dimethyl-1-oxobutyl]-6,6-dimethyl-3-azabicyclo[3.1.0]-hexane-2(S)-carboxamide (pH and temperature not specified in the publication) [Bogen 2010]; 0.000004 mM for (1R,5S)-N-[3-(cyclopropylamino)-1(S)-(2-cyclopropylethyl)-2,3-dioxopropyl]-3-[2(S)-[[[[1-[[[cycloppropyl(methyl)-amino]sulfonyl]methyl]cyclohexyl]amino]carbonyl]amino]-3,3-dimethyl-1-oxobutyl]-6,6-dimethyl-3-azabicyclo[3.1.0]-hexane-2(S)-carboxamide (pH and temperature not specified in the publication) [Bogen 2010]; 0.000004 mM for (1R,5S)-N-[1(S)-[2-(cyclopropylamino)-1,2-dioxoethyl]-butyl]-3-[2(S)-[[[[1-(2-cyclopropyl-1,1-dioxido-5(R)-isothiazolidinyl)cyclohexyl]amino]carbonyl]amino]-3,3-dimethyl-1-oxobutyl]-6,6-dimethyl-3-azabicyclo[3.1.0]hexane-2(S)-carboxamide (pH and temperature not specified in the publication) [Bogen 2010]; 0.000004 mM for (1R,5S)-3-(N-[[(1S)-1-cyclohexyl-2-cyclopropyl-2-oxoethyl]carbamoyl]-3-methyl-L-valyl)-N-[1-(cyclopropylamino)-1,2-dioxohept-6-yn-3-yl]-6,6-dimethyl-3-azabicyclo[3.1.0]hexane-2-carboxamide (pH and temperature not specified in the publication) [Bogen 2010]; 0.000006 mM for (1R,5S)-N-[1(S)-[2-(cyclopropylamino)-1,2-dioxoethyll]-butyl]-3-[2(S)-[[[[1-[[(dimethylamino)sulfonyl]methyl]cyclohexyl]amino]carbonyl]amino]-3,3-dimethyl-1-oxobutyl]-6,6-dimethyl-3-azabicyclo[3.1.0]hexane-2(S)-carboxamide (pH and temperature not specified in the publication) [Bogen 2010]; 0.000006 mM for (1R,5S)-N-[1(S)-[2-(cyclopropylamino)-1,2-dioxoethyl]-butyl]-3-[2(S)-[[[[1-[[[cyclopropyl(1-methylethyl)amino]-sulfonyl]methyl]cyclohexyl]amino]carbonyl]amino]-3,3-dimethyl-1-oxobutyl]-6,6-dimethyl-3-azabicyclo[3.1.0]hexane-2(S)-carboxamide (pH and temperature not specified in the publication) [Bogen 2010]; 0.000006 mM for (1S,5R)-N-((S)-5-cyclopropyl-1-(cyclopropylamino)-1,2-dioxopentan-3-yl)-3-((S)-2-(3-(1-((N-cyclopropyl-N-methylsulfamoyl)methyl)cyclohexyl)ureido)-3,3-dimethylbutanoyl)-6,6-dimethyl-3-azabicyclo[3.1.0]hexane-2-carboxamide (pH and temperature not specified in the publication) [Bogen 2010]
Ki in Hepacivirus C: 0.000007 mM for (1R,5S)-N-[1(S)-[2-(cyclopropylamino)-1,2-dioxoethyl]-butyl]-3-[3,3-dimethyl-2(S)-[[[[1-[[[methyl(1-me5thylethyl)-amino]sulfonyl]methyl]cyclohexyl]amino]carbonyl]amino]-1-oxobutyl]-6,6-dimethyl-3-azabicyclo[3.1.0]hexane-2(S)-carboxamide (pH and temperature not specified in the publication) [Bogen 2010]; 0.000007 mM for (1R,5S)-3-[2(S)-[[[[1-[[[cyclobutyl(methyl)amino]sulfonyl]methyl]cyclohexyl]amino] carbonyl]amino]-3,3-dimethyl-1-oxobutyl]-N-[1(S)-[2-(cyclopropylamino)-1,2-dioxoethyl]-butyl]-6,6-dimethyl-3-azabicyclo[3.1.0]hexane-2(S)-carboxamide (pH and temperature not specified in the publication) [Bogen 2010]; 0.000008 mM for (1R,5S)-N-[1(S)-[2-(cyclopropylamino)-1,2-dioxoethyl]-butyl]-3-[2(S)-[[[[1-[[[cyclopropyl(methyl)amino]sulfonyl]-methyl]cyclohexyl]amino]carbonyl]amino]-3,3-dimethyl-1-oxobutyl]-6,6-dimethyl-3-azabicyclo[3.1.0]hexane-2(S)-carboxamide (pH and temperature not specified in the publication) [Bogen 2010]; 0.000008 mM for (1R,5S)-N-[1(S)-[2-(cyclopropylamino)-1,2-dioxoethyl]-butyl]-3-[3,3-dimethyl-2(S)-[[[[1-[(4-morpholinylsulfonyl)-methyl]cyclohexyl]amino]carbonyl]amino]-1-oxobutyl]-6,6-dimethyl-3-azabicyclo[3.1.0]hexane-2(S)-carboxamide (pH and temperature not specified in the publication) [Bogen 2010]; 0.000009 mM for (1R,5S)-N-[1(S)-[2-(cyclopropylamino)-1,2-dioxoethyl]-butyl]-3-[2(S)-[[[[1-[[[ethyl(methyl)amino]sulfonyl]methyl]-cyclohexyl]amino]carbonyl]amino]-3,3-dimethyl-1-oxobutyl]-6,6-dimethyl-3-azabicyclo[3.1.0]hexane-2(S)-carboxamide (pH and temperature not specified in the publication) [Bogen 2010]; 0.000011 mM for (1R,5S)-N-[1(S)-[2-(cyclopropylamino)-1,2-dioxoethyl]-pemtyl]-3-[2(S)-[[[[1-[[[cyclopropyl(methyl)amino]sulfonyl]-methyl]cyclohexyl]amino]carbonyl]amino]-3,3-dimethyl-1-oxobutyl]-6,6-dimethyl-3-azabicyclo[3.1.0]hexane-2(S)-carboxamide (pH and temperature not specified in the publication) [Bogen 2010]; 0.000014 mM for (1R,5S)-N-(4-amino-1-cyclobutyl-3,4-dioxobutan-2-yl)-3-[N-(tert-butylcarbamoyl)-3-methyl-L-valyl]-6,6-dimethyl-3-azabicyclo[3.1.0]hexane-2-carboxamide (pH and temperature not specified in the publication) [Bogen 2010]; 0.000015 mM for (1R,5S)-N-[3-(cyclopropylamino)-1(S)-(cyclopropylmethyl)-2,3-dioxopropyl]-3-[2(S)-[[[[1-[[[cyclopropyl(methyl)-amino]sulfonyl]methyl]cyclohexyl]amino]carbonyl]amino]-3,3-dimethyl-1-oxobutyl]-6,6-dimethyl-3-azabicyclo[3.1.0]-hexane-2(S)-carboxamide (pH and temperature not specified in the publication) [Bogen 2010]; 0.000049 mM for benzyl 1-([[(2S)-1-[(1R,5S)-2-[(4-amino-1-cyclopropyl-3,4-dioxobutan-2-yl)carbamoyl]-6,6-dimethyl-3-azabicyclo[3.1.0]hex-3-yl]-3,3-dimethyl-1-oxobutan-2-yl]carbamoyl]amino)cyclohexanecarboxylate (pH and temperature not specified in the publication) [Bogen 2010]

References:
[Poliakov 2007] Poliakov, A.; Sandstroem, A.; Akerblom, E.; Danielson, U.H. Mechanistic studies of electrophilic protease inhibitors of full length hepatic C virus (HCV) NS3 (2007), J. Enzyme Inhib. Med. Chem., 22, 191-199.
[Lin 2009] Lin, T.I.; Lenz, O.; Fanning, G.; Verbinnen, T.; Delouvroy, F.; Scholliers, A.; Vermeiren, K.; Rosenquist, A.; Edlund, M.; Samuelsson, B.; Vrang, L.; de Kock, H.; Wigerinck, P.; Raboisson, P.; Simmen, K. In vitro activity and preclinical profile of TMC435350, a potent hepatitis C virus protease inhibitor (2009), Antimicrob. Agents Chemother., 53, 1377-1385.
[Bogen 2008] Bogen, S.; Arasappan, A.; Pan, W.; Ruan, S.; Padilla, A.; Saksena, A.K.; Girijavallabhan, V.; Njoroge, F.G. Hepatitis C virus NS3-4A serine protease inhibitors: SAR of new P1 derivatives of SCH 503034 (2008), Bioorg. Med. Chem. Lett., 18, 4219-4223.
[Raboisson 2008] Raboisson, P.; Lin, T.I.; Kock, H.; Vendeville, S.; Vreken, W.V.; McGowan, D.; Tahri, A.; Hu, L.; Lenz, O.; Delouvroy, F.; Surleraux, D.; Wigerinck, P.; Nilsson, M.; Rosenquist, S.; Samuelsson, B.; Simmen, K. Discovery of novel potent and selective dipeptide hepatitis C virus NS3/4A serine protease inhibitors (2008), Bioorg. Med. Chem. Lett., 18, 5095-5100.
[Avolio 2009] Avolio, S.; Robertson, K.; Hernando, J.I.; DiMuzio, J.; Summa, V. Inhibitors of hepatitis C virus NS3/4A: alpha-ketoamide based macrocyclic inhibitors (2009), Bioorg. Med. Chem. Lett., 19, 2295-2298.
[Mederacke 2009] Mederacke, I.; Wedemeyer, H.; Manns, M.P. Boceprevir, an NS3 serine protease inhibitor of hepatitis C virus, for the treatment of HCV infection (2009), Curr. Opin. Investig. Drugs, 10, 181-189.
[Liverton 2010] Liverton, N.J.; Carroll, S.S.; Dimuzio, J.; Fandozzi, C.; Graham, D.J.; Hazuda, D.; Holloway, M.K.; Ludmerer, S.W.; McCauley, J.A.; McIntyre, C.J.; Olsen, D.B.; Rudd, M.T.; Stahlhut, M.; Vacca, J.P. MK-7009, a potent and selective inhibitor of hepatitis C virus NS3/4A protease (2010), Antimicrob. Agents Chemother., 54, 305-311.
[Massariol 2010] Massariol, M.J.; Zhao, S.; Marquis, M.; Thibeault, D.; White, P.W. Protease and helicase activities of hepatitis C virus genotype 4, 5, and 6 NS3-NS4A proteins (2010), Biochem. Biophys. Res. Commun., 391, 692-697.
[Thibeault 2009] Thibeault, D.; Massariol, M.J.; Zhao, S.; Welchner, E.; Goudreau, N.; Gingras, R.; Llinas-Brunet, M.; White, P.W. Use of the fused NS4A peptide-NS3 protease domain to study the importance of the helicase domain for protease inhibitor binding to hepatitis C virus NS3-NS4A (2009), Biochemistry, 48, 744-753.
[McCauley 2010] McCauley, J.A.; McIntyre, C.J.; Rudd, M.T.; Nguyen, K.T.; Romano, J.J.; Butcher, J.W.; Gilbert, K.F.; Bush, K.J.; Holloway, M.K.; Swestock, J.; Wan, B.L.; Carroll, S.S.; DiMuzio, J.M.; Graham, D.J.; Ludmerer, S.W.; Mao, S.S.; Stahlhut, M.W.; Fandozzi, C.M.; Trainor, N.; Olsen, D.B.; Vacca, J.P.; Liverton, N.J. Discovery of vaniprevir (MK-7009), a macrocyclic hepatitis C virus NS3/4a protease inhibitor (2010), J. Med. Chem., 53, 2443-2463.
[Nilsson 2010] Nilsson, M.; Belfrage, A.K.; Lindstroem, S.; Waehling, H.; Lindquist, C.; Ayesa, S.; Kahnberg, P.; Pelcman, M.; Benkestock, K.; Agback, T.; Vrang, L.; Terelius, Y.; Wikstroem, K.; Hamelink, E.; Rydergard, C.; Edlund, M.; Eneroth, A.; Raboisson, P.; Lin, T.I.; de Kock, H.; Wigerinck, P.; Simmen, K.; , S. Synthesis and SAR of potent inhibitors of the Hepatitis C virus NS3/4A protease: exploration of P2 quinazoline substituents (2010), Bioorg. Med. Chem. Lett., 20, 4004-4011.
[Bogen 2010] Bogen, S.L.; Arasappan, A.; Velazquez, F.; Blackman, M.; Huelgas, R.; Pan, W.; Siegel, E.; Nair, L.G.; Venkatraman, S.; Guo, Z.; Doll, R.; Shih, N.Y.; Njoroge, F.G. Discovery of potent sulfonamide P4-capped ketoamide second generation inhibitors of hepatitis C virus NS3 serine protease with favorable pharmacokinetic profiles in preclinical species (2010), Bioorg. Med. Chem., 18, 1854-1865.